MNXR176296: RG-galacturonohydrolase

Reaction: beta-D-galacturonate (MNXM1106181) + L-Rhamnose-rhamnogalacturonan (MNXM735760) = alpha-D-galacturonate-[rhamnogalacturonan I oligosaccharide] (MNXM8493) + H2O (WATER)
Not balanced or not checked.
Compounds:
- beta-D-galacturonate (MNXM1106181; chebi:85312), C6H9O7, charge -1, SMILES O=C([O-])[C@H]1O[C@@H](O)[C@H](O)[C@@H](O)[C@H]1O
- L-Rhamnose-rhamnogalacturonan (MNXM735760; seedM:cpd27370), C6H11O5*, charge 0, SMILES [*]O[C@@H]1O[C@@H](C)[C@H](O)[C@@H](O)[C@H]1O
- alpha-D-galacturonate-[rhamnogalacturonan I oligosaccharide] (MNXM8493; metacycM:D-galacturonate-rhamnogalacturonan), C6H8O7*, charge -1, SMILES [*]O[C@H]1O[C@H](C(=O)[O-])[C@H](O)[C@H](O)[C@H]1O
- H2O (WATER; mnx:WATER), H2O, charge 0, SMILES [H]O[H]
EC numbers: 3.2.1.173 (rhamnogalacturonan galacturonohydrolase)

The same reaction in each source database:
- ModelSEED rxn22502 (RG-galacturonohydrolase; RXN-12175.c; rhamnogalacturonan galacturonohydrolase; rhamnogalacturonan oligosaccharide alpha-D-GalA-(1->2)-alpha-L-Rha galacturonohydrolase): H2O + D-galacturonate-rhamnogalacturonan = galacturonate + L-Rhamnose-rhamnogalacturonan
